NPDC1 (neural proliferation, differentiation and control, 1)
Signalling relations curated in SPIKE. Organism: Homo sapiens.

- Upstream: MYC activates (+) NPDC1 by transcription regulation. MYC putative target genes [Zeller 2006, PMID 17093053]
- Interacts with: MDFI (IP) [PMID 16189514, 16713569]; HNRNPK (IP) [PMID 16189514, 16713569]; KRTAP4-12 (IP) [PMID 16189514, 16713569]; PLSCR1 (IP) [PMID 16189514, 16713569]